Relations of Homo sapiens SMC5-DT in Comparative Toxicogenomics Database, through Pathway Commons

SMC5-DT is affected by bisphenol A [PMID 31601247].